Pathway: tRNA-queuosine biosynthesis
Organism: Salmonella typhi

Class: tRNA modification

Member: S-adenosylmethionine:tRNA ribosyltransferase-isomerase, gene queA (STY0442), UniProt Q8Z8Y1, EC 2.4.99.17
  7-aminomethyl-7-carbaguanosine(34) in tRNA + S-adenosyl-L-methionine = epoxyqueuosine(34) in tRNA + adenine + L-methionine + 2 H(+) [RHEA:32155]
  Location: Cytoplasm
  Function: Transfers and isomerizes the ribose moiety from AdoMet to the 7-aminomethyl group of 7-deazaguanine (preQ1-tRNA) to give epoxyqueuosine (oQ-tRNA).
  Evidence for the pathway: by sequence model
Member: NADPH-dependent 7-cyano-7-deazaguanine reductase, gene queF (STY3107), UniProt Q8Z437, EC 1.7.1.13
  7-aminomethyl-7-carbaguanine + 2 NADP(+) = 7-cyano-7-carbaguanine + 2 NADPH + 3 H(+) [RHEA:13409]
  Location: Cytoplasm
  Function: Catalyzes the NADPH-dependent reduction of 7-cyano-7-deazaguanine (preQ0) to 7-aminomethyl-7-deazaguanine (preQ1).
  Evidence for the pathway: by sequence model
Member: Queuine tRNA-ribosyltransferase, gene tgt (STY0443), UniProt Q8Z8Y0, EC 2.4.2.29
  7-aminomethyl-7-carbaguanine + guanosine(34) in tRNA = 7-aminomethyl-7-carbaguanosine(34) in tRNA + guanine [RHEA:24104]
  Cofactors: Zn(2+)
  Evidence for the pathway: by sequence model
